Pathway figure: Sema4D/Plexin-B1 signaling
Paper: The Role of Semaphorin 4D in Bone Remodeling and Cancer Metastasis. Konstantinos Lontos, et al. Front Endocrinol (Lausanne). 2018;9:322. PMC6018527, F1
Candidate Homo sapiens genes, from OCR of the figure and alias matching: SEMA4D, ERBB2, RRAS, RND1, RAC1, PLCG1, LIMK1, RHOA, ROCK1, ROCK2, GSK3B

Caption: Schematics of Sema4D/Plexin-B1 signaling. (A) In the absence of Sema4D, the cytoplasmic tail of Plexin-B1 is in an inactive conformation. R-Ras is in a GTP-bound state to collaborate with integrin and control cellular adhesion to the extracellular matrix (ECM). With Plexin-B1 in an inactive state, Rac activates p21-activated kinase (PAK) to trigger LIMK1 signaling and downstream phosphorylation of cofilin, which results in increased actin polymerization and microtubule assembly. (B) Sema4D binding to Plexin-B1 alters the Plexin-B1 conformation, recruits Rac1 to the complex, and inhibits activation of the PAK–LIMK1–cofilin signaling cascade. In addition, R-Ras recruitment to the Sema4D/Plexin-B1 complex inhibits its ability to regulate integrin-mediated activation, resulting in increased cell motility. Deactivation of R-Ras further decreases PI3K-Akt GSK3β pathway, which leads to deactivation of CRMP-2 and subsequent microtubule disassembly. In an ErbB2-dependent signaling step, PLCγ1/2 is recruited to Plexin-B1 via its SH2 domain. Structural interaction of the PLCγ1/2 SH3 domain triggers PDZ-RhoGEF/LARG complex, resulting in RhoA activation. Active GTP-RhoA acts on Raf and Rho-associated kinases (ROCK1/2), which in turn stimulate PYK2 to induce cell invasiveness and migration. (C) Sema4D-Plexin-B1 signaling inhibits osteoblast differentiation. Plexin-B1/ErbB2-dependent RhoA activation stimulates activation of downstream kinase ROCK, which phosphorylates the insulin receptor substrate 1 (IRS1). This causes suppression of insulin like growth factor (IGF1)-dependent signaling and blocks osteoblast differentiation.
